# The Putative Selenoprotein P Hydrogen Selenide Uptake Protein (SelP) Family (TC 9.B.88)

Transporter Classification Database family. Class 9: Incompletely Characterized Transport Systems; subclass 9.B: Putative transport proteins. 4 transport systems.

9.B.88.1.1  Selenoprotein P (SelP) precursor (probably mediates transport of the reduced form, hydrogen selenide (380aas) (Ganyc and Self, 2007). This mouse protein is 71% identical to the human ortholog.
  Example: SelP of Mus musculus (P70274) [Animals]
  Substrates: selane
  Protein: Selenop (P70274) - Selenoprotein P - Mus musculus (Mouse) - Secreted
  PMIDs: 9288402, 16141072, 15489334
  Pfam: PF04593, PF04592

9.B.88.1.2  SelenoproteinP, plasma, Sepp1b, of 265 aas.
  Example: Sepp1b of Danio rerio (Zebrafish) (Brachydanio rerio)
  Substrates: selane
  Protein: Q5PR33 - Selenoprotein P, plasma, 1b - Danio rerio (Zebrafish) - 1 TMS

9.B.88.1.3  Selenoprotein P-1, Sepp1, of 332 aas.
  Example: Sepp1 of Meleagris gallopavo (Common turkey)
  Substrates: selane
  Protein: M1EV50 - Selenoprotein P-1 - Meleagris gallopavo (Common turkey)

9.B.88.2.1  Vascular endothelial growth factor, VEGF (419aas)AnimalsVEGF of Homo sapiens (P49767)
  OMIM: 601528
  PMIDs: 8617204, 8612600, 8700872, 9247316, 14702039, 15815621, 15489334, 9233800, 15340161